Pathway figure: Potential proinflammatory role of resistin in the pathogenesis of osteoarthritis
Paper: An Update on the Emerging Role of Resistin on the Pathogenesis of Osteoarthritis. Cheng-Wu Zhao, et al. Mediators Inflamm. 2019;2019:1532164. PMC6369476, F1
Automatic matches of the figure's words to Homo sapiens gene names (unchecked): TLR4, MYD88, MAL, TRAF6

Caption: The potential proinflammatory role of resistin in the pathogenesis of osteoarthritis. Resistin possibly binds to the transmembrane Toll-like receptor 4 (TLR4) and activates TNF receptor-associated factor 6 (TRAF6) through the MyD88-dependent signaling pathway, which then activates the p38-mitogen-activated protein kinase (MAPK), C/enhancer-binding protein β (EBPβ), and nuclear factor- (NF-) κB signaling pathways, leading to the activation of the transcription of proinflammatory cytokine genes in the cell nucleus. Resistin can also stimulate the expression of proinflammatory cytokines and chemokines through the p38-MAPK and NF-κB pathways by binding to adenylyl cyclase-associated protein 1 (CAP1) receptors, which activates the cyclic AMP (cAMP)-protein kinase A (PKA) signaling pathway.
